Relations of Homo sapiens PIK3CB in NCI Pathway Interaction Database, through Pathway Commons
Pathway Commons derived these pairs by rule from the database's reactions. Any PMIDs belong to those reactions, and may not test the pair.

PIK3CB catalyses a step that follows the step catalysed by PIP5K1A [PMID 164238, 1374684, 1381348, 1652056, 2170402, 2174051 and 172 more]; PIP5K1B [PMID 164238, 1374684, 1381348, 1652056, 2174051, 2466336 and 175 more]; PIP5K1C [PMID 164238, 1374684, 1381348, 1652056, 2174051, 2466336 and 175 more]; PITPNA [PMID 1652056, 7982920, 8052307, 9029085, 9307042, 9593664 and 25 more].
PIK3CB catalyses a step that precedes the step catalysed by CSF2 [PMID 1652056, 7556092, 7982920, 8052307, 8643691, 9029085 and 34 more]; CSF2RA [PMID 1652056, 7556092, 7982920, 8052307, 8643691, 9029085 and 34 more]; CSF2RB [PMID 1652056, 7556092, 7982920, 8052307, 8643691, 9029085 and 34 more]; INPP5D [PMID 1374684, 1381348, 1652056, 2174051, 2466336, 2833705 and 171 more]; INPPL1 [PMID 1374684, 1381348, 1652056, 2174051, 2466336, 2833705 and 171 more].